L-arginine:1-amino-1-deoxy-scyllo-inositol-4-phosphate amindinotransferase
KEGG reaction R03477

## Equation
L-Arginine + 1-Amino-1-deoxy-scyllo-inositol 4-phosphate <=> L-Ornithine + 1-Guanidino-1-deoxy-scyllo-inositol 4-phosphate

## Compounds
- L-Arginine (C00062, C6H14N4O2)
- L-Ornithine (C00077, C5H12N2O2)
- 1-Amino-1-deoxy-scyllo-inositol 4-phosphate (C01283, C6H14NO8P)
- 1-Guanidino-1-deoxy-scyllo-inositol 4-phosphate (C01294, C7H16N3O8P)

## Substrate-product pairs
- L-Arginine / L-Ornithine (RC00024)
- 1-Amino-1-deoxy-scyllo-inositol 4-phosphate / 1-Guanidino-1-deoxy-scyllo-inositol 4-phosphate (RC00939)

## Pathways
- Streptomycin biosynthesis (map00521)
- Biosynthesis of secondary metabolites (map01110)

## Enzymes
- scyllo-inosamine-4-phosphate amidinotransferase (EC 2.1.4.2)

## Orthologs
- scyllo-inosamine-4-phosphate amidinotransferase 1 (strB1, K04340)

## Cross-references
- RHEA: 13268
